carbofuran phenol (cpd46794) in ModelSEED biochemistry

formula C10H12O2, charge 0, mass 164.204; SMILES CC1(C)Cc2cccc(O)c2O1; InChIKey WJGPNUBJBMCRQH-UHFFFAOYSA-N

Synonyms: 2,2-dimethyl-2,3-dihydro-1-benzofuran-7-ol

MetaCyc CPD-24214

Formed in:
- H2O + H+ + Carbofuran => CO2 + Methanamine + carbofuran phenol (rxn59060)
Consumed in:
- O2 + FADH2 + carbofuran phenol => H2O + FAD + 4-hydroxycarbofuran phenol (rxn58731)
- O2 + FADH2 + carbofuran phenol => H2O + FAD + 3-(2-hydroxy-2-methylpropyl)cyclohexa-3,5-diene-1,2-dione (rxn60049)